Organism: Burkholderia pseudomallei K96243
Source: RegPrecise 3
Regulator type: Transcription factor
Size: 2 genes in 1 operons
Method: comparative genomics reconstruction; positions are relative to the first gene's start codon

Regulated operons:
Operon fdhA2-COG3781
  Site: AACTGTGCTCTTTTT-(10)-AGGTGTGCTCCCGCC at -108 (score 9.1)
  fdhA2 (BPSS0969): Putative formate dehydrogenase oxidoreductase protein
  COG3781 (BPSS0968): putative membrane protein

Regulon: BPSS0970 regulon
Regulator family: GntR/MocR
Regulator locus tag: BPSS0970
Regulog: BPSS0970 - Burkholderia
